Equation: acetoin + NAD(+) + CoA = acetaldehyde + acetyl-CoA + NADH + H(+)
Left side:
- acetoin: CHEBI:15688; formula C4H8O2, charge 0; SMILES CC(=O)C(C)O
- NAD(+) [NAD(1−)]: CHEBI:57540; formula C21H26N7O14P2, charge -1; SMILES NC(=O)c1ccc[n+]([C@@H]2O[C@H](COP(=O)([O-])OP(=O)([O-])OC[C@H]3O[C@@H](n4cnc5c(N)ncnc54)[C@H](O)[C@@H]3O)[C@@H](O)[C@H]2O)c1
- CoA [coenzyme A(4−)]: CHEBI:57287; formula C21H32N7O16P3S, charge -4; SMILES CC(C)(COP(=O)([O-])OP(=O)([O-])OC[C@H]1O[C@@H](n2cnc3c(N)ncnc32)[C@H](O)[C@@H]1OP(=O)([O-])[O-])[C@@H](O)C(=O)NCCC(=O)NCCS
Right side:
- acetaldehyde: CHEBI:15343; formula C2H4O, charge 0; SMILES CC=O
- acetyl-CoA [acetyl-CoA(4−)]: CHEBI:57288; formula C23H34N7O17P3S, charge -4; SMILES CC(=O)SCCNC(=O)CCNC(=O)[C@H](O)C(C)(C)COP(=O)([O-])OP(=O)([O-])OC[C@H]1O[C@@H](n2cnc3c(N)ncnc32)[C@H](O)[C@@H]1OP(=O)([O-])[O-]
- NADH [NADH(2−)]: CHEBI:57945; formula C21H27N7O14P2, charge -2; SMILES NC(=O)C1=CN([C@@H]2O[C@H](COP(=O)([O-])OP(=O)([O-])OC[C@H]3O[C@@H](n4cnc5c(N)ncnc54)[C@H](O)[C@@H]3O)[C@@H](O)[C@H]2O)C=CC1
- H(+) [hydron]: CHEBI:15378; formula H, charge 1; SMILES [H+]
Reaction SMILES (left to right): CC(=O)C(C)O.NC(=O)C1=CC=C[N+]([C@@H]2O[C@H](COP(=O)([O-])OP(=O)([O-])OC[C@H]3O[C@@H](N4C=NC5=C4N=CN=C5N)[C@H](O)[C@@H]3O)[C@@H](O)[C@H]2O)=C1.CC(C)(COP(=O)([O-])OP(=O)([O-])OC[C@H]1O[C@@H](N2C=NC3=C2N=CN=C3N)[C@H](O)[C@@H]1OP(=O)([O-])[O-])[C@@H](O)C(=O)NCCC(=O)NCCS>>[H]C(C)=O.CC(=O)SCCNC(=O)CCNC(=O)[C@H](O)C(C)(C)COP(=O)([O-])OP(=O)([O-])OC[C@H]1O[C@@H](N2C=NC3=C2N=CN=C3N)[C@H](O)[C@@H]1OP(=O)([O-])[O-].NC(=O)C1=CN([C@@H]2O[C@H](COP(=O)([O-])OP(=O)([O-])OC[C@H]3O[C@@H](N4C=NC5=C4N=CN=C5N)[C@H](O)[C@@H]3O)[C@@H](O)[C@H]2O)C=CC1.[H+]
Status: approved, chemically balanced.

Literature: PMID:7813883, PMID:2061286, PMID:10368162, PMID:8206840, PMID:8110297

Enzyme classification: EC 2.3.1.190, acetoin dehydrogenase system
Cross-references: MetaCyc RXN-9718; KEGG R09524
Rhea entry RHEA:27369.
